Pathway figure: LUBAC and UBE2L3 regulate NFKB response
Paper: Mechanism and disease association of E2-conjugating enzymes: lessons from UBE2T and UBE2L3. Arno F. Alpi, et al. Biochem J. 2016 Oct 15;473(20):3401-3419. PMC5095918, F5
Possible Homo sapiens genes, matched automatically to the figure's text: UBE2L3, TNF, IL1B, SHARPIN

Caption: (A) Cytokine/receptor-mediated activation of LUBAC/UBE2L3 triggers linear (Met1) polyubiquitination of NEMO required for IKK kinase activation. IKK phosphorylates the NF-κB sequestration protein IκBα that is then recognized by SCF/β-TrCP ligase for Lys48 polyubiquitination and subsequent degradation by the proteasome. Released NF-κB translocates to the nucleus to transactivate NF-κB response genes. (B) Model for hyperactivation (indicated by red arrows) of the NF-κB pathway in patients carrying UBE2L3 risk alleles associated with autoimmune diseases. UBE2L3 SNP rs140490 correlates with increased levels of UBE2L3 protein, causing enhanced LUBAC signalling, accelerated IκBα degradation, and hyperactive NF-κB response.
